Organism: Homo sapiens

Regulation collected from pathway and interaction resources:
Transcription factors without a cited paper, each regulates transcription of [this gene product]: STAT1 [KEGG, PAZAR, DoRothEA confidence A]
Binding partners, no direction known: ATP5F1C [HPRD, SPIKE; PMID 16169070]; CCDC85B [HPRD, SPIKE; PMID 16189514]; COMMD3 [HPRD, SPIKE; PMID 16169070]

Intercellular roles and location: intracellular

Target: ZNF337
Identifier: Q9Y3M9
Protein name: Zinc finger protein 337